SdaR regulon
Lactobacillus brevis ATCC 367, RegPrecise 3

Biological process: Glycerate utilization
Effector: D-glycerate
Regulator family: SdaR
Regulator locus tag: LVIS_0411
Regulog: SdaR - Lactobacillaceae
Regulator type: Transcription factor
Regulation mode: repressor
Size: 3 genes in 2 operons
Method: comparative genomics reconstruction; positions are relative to the first gene's start codon

Regulated operons:
Operon sdaR
  Site: AATTGATCAATGTAACTATG at -190 (score 4.8)
  sdaR (LVIS_0411): Glycerate utilization transcriptional regulator SdaR, SdaR family
Operon grtP-garK
  Site: CATAGTTACATTGATCAATT at -123 (score 4.8)
  grtP (LVIS_0412): D-glycerate transporter, GntP family
  garK (LVIS_0413): Glycerate kinase (EC 2.7.1.31)
